Organism: Cupriavidus taiwanensis (strain DSM 17343 / BCRC 17206 / CCUG 44338 / CIP 107171 / LMG 19424 / R1) (Ralstonia taiwanensis (strain LMG 19424))

Member: 7-cyano-7-deazaguanine synthase, gene queC (RALTA_A2314), UniProt B3R5T4, EC 6.3.4.20
  7-carboxy-7-carbaguanine + NH4(+) + 2 ATP => 7-cyano-7-carbaguanine + 2 AMP + 2 diphosphate + 2 H(+) [RHEA:27982]
  7-carboxy-7-carbaguanine + ATP + H(+) => 7-carboxyadenylyl-7-carbaguanine + diphosphate [RHEA:85175]
  7-carboxyadenylyl-7-carbaguanine + NH4(+) => 7-amido-7-carbaguanine + AMP + 2 H(+) [RHEA:85179]
  7-amido-7-carbaguanine + ATP => 7-iminomethyladenylyl-7-carbaguanine + diphosphate [RHEA:85183]
  7-iminomethyladenylyl-7-carbaguanine => 7-cyano-7-carbaguanine + AMP + H(+) [RHEA:85187]
  Cofactors: Zn(2+)
  Evidence for the pathway: by sequence model

Pathway: 7-cyano-7-deazaguanine biosynthesis (purine metabolism) in Cupriavidus taiwanensis (strain DSM 17343 / BCRC 17206 / CCUG 44338 / CIP 107171 / LMG 19424 / R1) (Ralstonia taiwanensis (strain LMG 19424)).
